Ampicillin (USP/INN)
KEGG drug D00204
Also called: Anhydrous ampicillin (JP19); Omnipen (TN)

[Properties]
* Formula: C16H19N3O4S
* Exact mass: 349.1096
* Mol weight: 349.41

[Efficacy]
* Antibacterial, Cell wall biosynthesis inhibitor

[Targets]
* penicillin binding protein

[Pathways of the targets]
* Peptidoglycan biosynthesis (ko00550)

[Class]
* Antibacterial
* DG01710  beta-Lactam antibiotic
* DG01713  Penicillin skeleton group
* DG01480  Penicillin
* DG01780  Extended spectrum penicillin

[Classification]
* Anatomical Therapeutic Chemical (ATC) classification > J ANTIINFECTIVES FOR SYSTEMIC USE > J01 ANTIBACTERIALS FOR SYSTEMIC USE > J01C BETA-LACTAM ANTIBACTERIALS, PENICILLINS > J01CA Penicillins with extended spectrum > J01CA01 Ampicillin
* Anatomical Therapeutic Chemical (ATC) classification > S SENSORY ORGANS > S01 OPHTHALMOLOGICALS > S01A ANTIINFECTIVES > S01AA Antibiotics > S01AA19 Ampicillin
* Drug groups > Antibacterial > DG01710  beta-Lactam antibiotic > DG01713  Penicillin skeleton group > DG01480  Penicillin > DG00517  Ampicillin
* Drug groups > Antibacterial > DG01780  Extended spectrum penicillin > DG00517  Ampicillin
* Antimicrobials > Antibacterials > Cell wall biosynthesis inhibitor, beta-lactam > Extended spectrum penicillin
* Drugs listed in the Japanese Pharmacopoeia > Chemicals
* Prodrugs [br08324.html]

[Comment]
* Same as: C06574
* ATC code: J01CA01 S01AA19
* Chemical structure group: DG00517
* Product (DG00517): D01251<JP/US> D02119<JP/US>

[Cross-references]
* CAS: 69-53-4
* PubChem: 7847272
* ChEBI: 28971
* PDB-CCD: AIC[PDBj]
* LigandBox: D00204
* J-GLOBAL: J4.515B
